magnesium transporter
KEGG ortholog K22733
Symbol: NIPA, SLC57A2S

Diseases
- Autosomal recessive congenital ichthyosis (H00734)

Functional classification
- KEGG Orthology (KO) > Brite Hierarchies > Protein families: signaling and cellular processes > Transporters
- Transporters > Solute carrier family (SLC) > SLC57: NiPA-like magnesium transporter

Genes in model organisms
- Homo sapiens (human): NIPAL1, NIPAL4, NIPAL3, NIPAL2, NIPA2
- Mus musculus (house mouse): Nipal4, Nipal2, Nipal1, Nipal3, Nipa2
- Drosophila melanogaster (fruit fly): spict
- Caenorhabditis elegans (nematode): nipa-1
- Arabidopsis thaliana (thale cress): AT1G34470, AT1G71900, AT2G21120, AT3G23870, AT3G26670, AT4G09640, AT4G13800, AT4G38730
- Rattus norvegicus (rat): Nipal1, Nipal4, Nipa2, Nipal2, Nipal3
- Danio rerio (zebrafish): nipal2, nipa2, nipal3, nipal4, zgc:101583
- Oryza sativa japonica (Japanese rice): 112936002, 136356125, 4324766, 4324996, 4329484, 4335601, 4338847, 4338878, 4339301, 4342074, 4349995

Cross-references
- GO: 0015095
- TC: 2.A.7.25.2 2.A.7.25.3 2.A.7.25.4 2.A.7.25.9

References
- Goytain A et al. Functional characterization of NIPA2, a selective Mg2+ transporter. Am J Physiol Cell Physiol 295:C944-53 (2008) doi:10.1152/ajpcell.00091.2008
- Chai JH et al. Identification of four highly conserved genes between breakpoint hotspots BP1 and BP2 of the Prader-Willi/Angelman syndromes deletion region that have undergone evolutionary transposition mediated by flanking duplicons. Am J Hum Genet 73:898-925 (2003) doi:10.1086/378816
